# yybP-ykoY regulon

Organism: Mycobacterium sp. JLS
Source: RegPrecise 3
Regulator type: RNA regulatory element
Size: 2 genes in 2 operons
Method: comparative genomics reconstruction; positions are relative to the first gene's start codon

Regulated operons:
Operon COG2119
  Element: AAGTCAGCGAAGGGG... at -153 (score 56.5)
  COG2119 (Mjls_5425): Possible transmambrane protein
Operon ykoY
  Element: ATTCTCATCCGGAGG... at -141 (score 61.5)
  ykoY (Mjls_5171): Membrane protein TerC, possibly involved in tellurium resistance

Regulator family: RF00080
Regulog: yybP-ykoY - Mycobacteriaceae
